Stat1 signaling pathway and modulation by T
Dysregulation of Macrophage Signal Transduction by Toxoplasma gondii: Past Progress and Recent Advances. J. LENG, et al. Parasite Immunol. ;31(12):717-728. PMC2774889, Figure 1

The Stat1 signaling pathway and modulation by T. gondii. 1, IFN-γ binding causes receptor dimerization. 2, This causes receptor associated Jak molecules to tyrosine phosphorylate each other, leading in turn to recruitment and tyrosine phosphorylation of Stat1 (step 3). Activated Stat1 dissociates from the receptor complex and dimerizes in the cytosol (step 5). Stat1 dimers translocate to the nucleus (step 6) where they bind to IFN-γ responsive promoter elements. Full Stat1 transcriptional activity requires serine phosphorylation dependent upon phosphatidylinositiol 3-kinase (PI3-K) and protein kinase B/Akt (step 7). Multiple studies suggest that Toxoplasma interferes with Stat1 signaling, but the control points are less clear. There is evidence that T. gondii prevents Stat1 phosphorylation and causes its degradation. Other data suggest that the parasite prevents Stat1 nuclear translocation. Finally, some studies suggest that Stat1 is subject to dephosphorylation following nuclear translocation.

Text mining of the figure suggests these Homo sapiens genes: STAT2, PIK3CA, STAT5B, STAT6, STAT3, STAT1, PIK3CG, PIK3R5, PIK3R3, PIK3CD, PIK3CB, PIK3R6, PIK3R4, STAT4, AKT1, STAT5A, AKT3, JAK1, JAK2, TYK2, TYR, JAK3, AKT2
